Biotin metabolism in Pseudomonas aeruginosa UCBPP-PA14
Subsystem of Pseudomonas aeruginosa PA14 (BioModels MODEL2205090001), a genome-scale metabolic model of Pseudomonas aeruginosa UCBPP-PA14. It holds 3 reactions and 3 genes.
The model assigns no subsystems; reactions are grouped by the KEGG pathway of their KEGG reaction, so a group may be only a fragment of its pathway.

reaction | equation | compartment | EC | gene rule | PMID
AOXSr: 8-amino-7-oxononanoate synthase | Pimeloyl-CoA + L-Alanine + H+ <=> 8-Amino-7-oxononanoate + CO2 + Coenzyme A | cytosol | 2.3.1.47 | PA14_06510 | -
AMAOTr: Adenosylmethionine-8-amino-7-oxononanoate transaminase | 8-Amino-7-oxononanoate + S-Adenosyl-L-methionine <=> S-Adenosyl-4-methylthio-2-oxobutanoate + 7,8-Diaminononanoate | cytosol | 2.6.1.62 | PA14_05460 | -
DBTS: Dethiobiotin synthase | 7,8-Diaminononanoate + ATP + CO2 => ADP + Dethiobiotin + 3 H+ + Phosphate | cytosol | 6.3.3.3 | PA14_06570 | -